# (Gal)6 (GlcNAc)6 (LFuc)1 (Man)3 (Neu5Ac)2 (Asn)1
KEGG glycan G02652

## Properties
  Mass: 3407.1 (Asn)
  Composition: (Gal)6 (GlcNAc)6 (LFuc)1 (Man)3 (Neu5Ac)2 (Asn)1

## Cross-references
  CCSD
  GlyTouCan: G87377KZ
  JCGGDB: JCGG-STR015445
